PDR8 (SGD:S000004256)
Organism: Saccharomyces cerevisiae S288C
Type: Gene Ontology causal activity model

Annotated activities:
- PDR8 has DNA-binding transcription factor activity, RNA polymerase II-specific [sequence alignment: PMID 11909958]
- PDR8 has RNA polymerase II cis-regulatory region sequence-specific DNA binding [direct assay: PMID 12529331]
- PDR8 acts in positive regulation of transcription by RNA polymerase II (part of cellular response to stress; input YOR1; input YLL056C; input IMA5; input SNG1; input PDR15; input AZR1) [mutant phenotype: PMID 12529331]
- PDR8 has zinc ion binding [automatically integrated combinatorial: PMID 30358795]
Other statements:
- PDR8 (located in nucleus) [direct assay: PMID 12529331]